Automatic matches of the figure's words to Homo sapiens gene names (unchecked): FLG, S100A7, S100A8, S100A9, NLRP3, CCL20, CCR6

Caption: T-cell immune axis and associated cytokines in the pathogenesis of psoriasis, hidradenitis suppurativa, atopic dermatitis, and alopecia areata. (A) Psoriasis develops through the aberrant activation of the dendritic cells producing IL-12 and IL-23. The dendritic cells induce the differentiation of the Th 17 cells and Th1 cells. IL-23 promotes the Th17 cells to secrete IL-17, IL-22, and TNF-α. In keratinocytes, IL-17 also stimulates production of antimicrobial peptides (S100A7/A8/A9 proteins and beta defensins). These cytokines promote keratinocyte proliferation and neutrophil recruitment, resulting in the formation of psoriatic plaques. (B) In hidradenitis suppurativa, the T cells involved in the pathogenesis of hidradenitis suppurativa include the Th1 and Th17 cells. IL-23 induces the differentiation of the Th17 cells and overexpression of IL-17. IL-17 induces the expression of the proinflammatory proteins (S100A8/A9) and NLRP3 in the keratinocytes. More inflammatory cytokines are recruited to the follicular unit and perilesional skin. (C) In atopic dermatitis, with impairment of the skin barrier in patients with atopic dermatitis, the damaged keratinocytes produce inflammatory cytokines (IL-17E). The cytokines stimulate the ILC2s to secrete type 2 cytokines (IL-5 and IL-13). IL-17E also inhibits the synthesis of FLG. IL-4, IL-13, and IL-31 directly stimulate the sensory nerves to promote pruritus. (D) In alopecia areata, the elevated IFN-γ levels in the perifollicular area activate the differentiation of the CD4+ T cells into various types of T cells, as shown. Th17 cells act on the hair follicle by producing proinflammatory mediators (IL-17, IL-21, IL-22, and IL-26), ultimately leading to the disruption of hair growth. TNF, tumor necrosis factor; NLRP3, NACHT, LRR, and NACHT, LRR, and PYD domains-containing protein 3; FLG, filaggrin; ILC2s, type 2 innate lymphoid cells; DC, dendritic cell.
Paper: The IL-23/IL-17 Pathway in Inflammatory Skin Diseases: From Bench to Bedside. Taoming Liu, et al. Front Immunol. 2020;11:594735. PMC7705238, F2
Pathway figure: T-cell immune axis and associated cytokines in the pathogenesis of psoriasis, hidradenitis suppurativa, atopic dermatitis, and alopecia areata
